BNA5 (SGD:S000004221)
GO-CAM causal activity model. Organism: Saccharomyces cerevisiae S288C.

Annotated activities:
- BNA5 has kynureninase activity [mutant phenotype: PMID 12062417]
- BNA5 acts in 'de novo' NAD+ biosynthetic process from L-aspartate [genetic interaction: PMID 12062417]
Other statements:
- BNA5 (located in cytoplasm) [high throughput direct assay: PMID 14562095]
- BNA5 (located in nucleus) [high throughput direct assay: PMID 14562095]